ybhH
Escherichia coli K-12 MG1655, RegulonDB 14.5

Location: 800759-801811, forward strand
Promoter sequences: the transcription start is the capital letter

Genes in order:
1. ybhH (b0769): putative isomerase YbhH

Transcription units:
- ybhH; repressed by Nac. Weak evidence.
